Reaction: Xanthotoxin + CYP2A6 <-> Enzyme-Methoxsalen complex (SABIO-RK)

Homo sapiens: unspecific monooxygenase (EC 1.14.14.1), CYP2A6 (P11509). Source: Structures of human microsomal cytochrome P450 2A6 complexed with coumarin and methoxsalen (PMID 16086027).
  - Xanthotoxin + CYP2A6 => Enzyme-Methoxsalen complex